Organism: Mus musculus
Source: miRTarBase
Content: experimentally tested microRNA to target interactions; genes are those of the organism named

Weak evidence from HITS-CLIP聽, PMID 24038734 (1):
Gnl1

microRNA: hsa-miR-6079
